Organism: Saccharomyces cerevisiae
Source: UbiBrowser, known E3 ligase substrates

Substrates (6):
- CDC13 (telomere-binding protein CDC13): PMID 22199232
- MEX67 (Mex67p): PMID 22199232
- SAM35 (SAM complex subunit SAM35): PMID 32118579
- SIR3 (chromatin-silencing protein SIR3): PMID 22199232
- SIR4 (chromatin-silencing protein SIR4): PMID 22199232
- SPT16 (chromatin-remodeling protein SPT16): PMID 22199232

E3 family: RING
E3 ubiquitin ligase: SAN1 (ubiquitin-protein ligase SAN1)
